Klra1
Organism: Mus musculus
Protein name: T-cell surface glycoprotein YE1/48

Receptors in cell-cell communication lists:
- H2-D1 (H-2 class I histocompatibility antigen, D-B alpha chain): listed by Baccin 2020; membrane ligand; curators' verdict: correct; PMID 23596445